Organism: Homo sapiens

Regulation collected from pathway and interaction resources:
- Signalling regulators without a cited paper, each activates [this gene product]: TP73 [Wang]
- E2F1 (Transcription factor E2F1) induces transcription of [this gene product] [GOA, RegNetwork, TRED, DoRothEA confidence D; PMID 15565177]
- FOXP3 (Forkhead box protein P3) regulates transcription of [this gene product] [HTRIdb; PMID 20554955]

Intercellular roles and location: intracellular, transmembrane

Target: GRAMD4
Identifier: Q6IC98
Protein name: GRAM domain-containing protein 4